ModelSEED model template for microbial. Each reaction is followed by the functional roles that bring it into a model.

3 H2O + DsrC-persulfides <=> 7 H+ + Sulfite + DsrC-disulfide-form (rxn22254; gapfilling)
Sulfate + 3 H+ + 2 e- <=> H2O + H2S2O3 (rxn22255; gapfilling)
NADH + O2 + 4alpha-formyl,4beta,14alpha-dimethyl-9beta,19-cyclo-5alpha-cholest-24-en-3beta-ol + FERRICYTOCHROME-B5 <=> H2O + NAD + 4alpha-carboxy,4beta,14alpha-dimethyl-9beta,19-cyclo-5alpha-cholest-24-en-3beta-ol + FERROCYTOCHROME-B5 (rxn22258; gapfilling)
NAD + 4alpha-carboxy,4beta,14alpha-dimethyl-9beta,19-cyclo-5alpha-cholest-24-en-3beta-ol => NADH + CO2 + 4alpha,14alpha-dimethyl-9beta,19-cyclo-5alpha-cholest-24-en-3-one (rxn22259; gapfilling)
H2S2O3 + 2 Cytochromes-C-Oxidized + SoxZY-Proteins <=> 2 Cytochromes-C-Reduced + SoxZY-Thiocysteine-Sulfate (rxn22260; gapfilling)
H2O + SoxZY-Thiocysteine-Sulfate <=> Sulfate + SoxZY-S-Thiocysteine (rxn22262; gapfilling)
3 H2O + 6 Cytochromes-C-Oxidized + SoxZY-S-Thiocysteine <=> 6 Cytochromes-C-Reduced + SoxZY-Thiocysteine-Sulfate (rxn22264; gapfilling)
H2O + SoxZY-Thiocysteine-Sulfate <=> Sulfate + SoxZY-Proteins (rxn22266; gapfilling)
SoxZY-S-Thiocysteine <=> SoxZY-Proteins (rxn22268; gapfilling)
NADH + O2 + H+ + 24-dehydrolophenol + FERRICYTOCHROME-B5 <=> H2O + NAD + 4alpha-hydroxymethyl-5alpha-cholesta-7,24-dien-3beta-ol + FERROCYTOCHROME-B5 (rxn22269; gapfilling)
NADH + O2 + H+ + 4alpha-hydroxymethyl-5alpha-cholesta-7,24-dien-3beta-ol + FERRICYTOCHROME-B5 <=> 2 H2O + NAD + 4alpha-formyl-5alpha-cholesta-7,24-dien-3beta-ol + FERROCYTOCHROME-B5 (rxn22270; gapfilling)
NADH + O2 + 4alpha-formyl-5alpha-cholesta-7,24-dien-3beta-ol + FERRICYTOCHROME-B5 <=> H2O + NAD + 4alpha-carboxy-5alpha-cholesta-7,24-dien-3beta-ol + FERROCYTOCHROME-B5 (rxn22271; gapfilling)
NAD + 4alpha-carboxy-5alpha-cholesta-7,24-dien-3beta-ol => NADH + CO2 + 5alpha-cholesta-7,24-dien-3-one (rxn22272; gapfilling)
Isopentenyldiphosphate + (2Z,6E)-Farnesyl diphosphate <=> PPi + Mono-trans-poly-cis-polyprenyl-PP (rxn22273; gapfilling)
Isopentenyldiphosphate + Farnesyldiphosphate <=> PPi + Di-trans-poly-cis-polyprenyl-PP (rxn22275; gapfilling)
Isopentenyldiphosphate + Neryl diphosphate => PPi + (2Z,6Z)-Farnesyl diphosphate (rxn22282; gapfilling)
Lycopene + Acceptor <=> 3,4-Dehydrolycopene + Donor-H2 (rxn22283; gapfilling)
H2O + 5 NADPH + Acetyl-CoA + 3 H+ + 9 Malonyl-CoA => 5 NADP + 10 CoA + 9 CO2 + 3,5,7,9,11,13,15,17,19-nonaoxoicosanoate (rxn22284; gapfilling)
3 H+ + 3,5,7,9,11,13,15,17,19-nonaoxoicosanoate => 3 H2O + CO2 + UWM6 (rxn22286; gapfilling)
O2 + UWM6 => 2 H2O + Rabelomycin (rxn22287; gapfilling)
O2 + H+ + 8-methyltetraphene-1,5,6,11,12-pentol <=> H2O2 + Dehydrorabelomycin (rxn22291; gapfilling)
O2 + Dehydrorabelomycin => H+ + 3-(2-formyl-6-hydroxy-4-methylphenyl)-8-hydroxy-1,4-dioxonaphthalene-2-carboxylate (rxn22292; gapfilling)
L-Isoleucine + 3-(2-formyl-6-hydroxy-4-methylphenyl)-8-hydroxy-1,4-dioxonaphthalene-2-carboxylate <=> H2O + CO2 + H+ + Jadomycin A (rxn22293; gapfilling)
Glucose-1-phosphate + Nucleoside-Triphosphates <=> PPi + NDP-alpha-D-glucoses (rxn22294; gapfilling)
NDP-alpha-D-glucoses <=> H2O + NDP-4-dehydro-6-deoxy-D-glucose (rxn22295; gapfilling)
H2O + H+ + NAD-P-OR-NOP + NDP-4-dehydro-26-dideoxy-D-glucose <=> NADH-P-OR-NOP + NDP-4-dehydro-6-deoxy-D-glucose (rxn22296; gapfilling)
Jadomycin A + NDP-L-digitoxose <=> Jadomycin B + Nucleoside-Diphosphates (rxn22300; gapfilling)
3,4-Dehydrolycopene => apo-4'-lycopenal (rxn22301; gapfilling)
H2O + apo-4'-lycopenal + NAD-P-OR-NOP <=> NADPH + H+ + apo-4'-lycopenoate (rxn22302; gapfilling)
apo-4'-lycopenoate => Neurosporaxanthin (rxn22304; gapfilling)
ATP + 1,2-dihydroxyethylphosphonate => ADP + H+ + 1-hydroxy-2-phosphorylethylphosphonate (rxn22309; gapfilling)
O2 + 2-Oxoglutarate + 2-Hydroxyethylphosphonate => CO2 + Succinate + 1,2-dihydroxyethylphosphonate (rxn22310; gapfilling)
2-Oxoglutarate + 1-amino-2-phosphorylethylphosphonate <=> L-Glutamate + H+ + 1-keto-2-phosphorylethylphosphonate (rxn22312; gapfilling)
1-amino-2-phosphorylethylphosphonate + Charged-LEU-tRNAs <=> Phosphate + H+ + [1-(2-amino-4-methylpentanamido)ethenyl]phosphonate + LEU-tRNAs (rxn22313; gapfilling)
H+ + [1-(2-amino-4-methylpentanamido)ethenyl]phosphonate + Charged-GLY-tRNAs <=> desmethyl dehydrophos + GLY-tRNAs (rxn22314; gapfilling)
S-Adenosyl-L-methionine + desmethyl dehydrophos => S-Adenosyl-homocysteine + H+ + A53868 (rxn22315; gapfilling)
APS + Red-Thioredoxin => AMP + H+ + Sulfite + Ox-Thioredoxin (rxn22316; gapfilling)
2 Acceptor + (1R)-1,2,10,10a-tetrahydrophenazine-1-carboxylate <=> phenazine-1-carboxylic acid + 2 Donor-H2 (rxn22317; gapfilling)
O2 + H+ + (1R,6R)-1,2,5,5a,6,7-hexahydrophenazine-1,6-dicarboxylate => CO2 + H2O2 + (1R)-1,2,10,10a-tetrahydrophenazine-1-carboxylate (rxn22318; gapfilling)
benzylglucosinolate aglycone <=> Sulfate + S + Benzyl cyanide (rxn22321; gapfilling)
benzylglucosinolate aglycone => Sulfate + Benzyl thiocyanate (rxn22322; gapfilling)
benzylglucosinolate aglycone <=> Sulfate + Benzyl isothiocyanate (rxn22323; gapfilling)
GDP-mannose + 2-O-(alpha-D-Glucopyranosyl)-3-phospho-D-glycerate <=> GDP + H+ + 2-[2-O-(alpha-D-mannopyranosyl)-alpha-D-glucopyranosyl]-3-phospho-D-glycerate (rxn22324; gapfilling)
2-amino-3-[4-(4-hydroxy-3-iodophenoxy)-3-iodophenyl]propanoic acid + Donor-H2 <=> H+ + I- + Acceptor + 3'-T1 (rxn22328; gapfilling)
3'-T1 + Donor-H2 <=> H+ + I- + Acceptor + 4-(4-hydroxyphenoxy)-L-phenylalanine (rxn22330; gapfilling)
3-Phosphoglycerate + GDP-glucose <=> GDP + H+ + 2-O-(alpha-D-Glucopyranosyl)-3-phospho-D-glycerate (rxn22339; gapfilling)
H2O + 2-[2-O-(alpha-D-mannopyranosyl)-alpha-D-glucopyranosyl]-3-phospho-D-glycerate <=> Phosphate + 2-[2-O-(alpha-D-mannopyranosyl)-alpha-D-glucopyranosyl]-D-glycerate (rxn22340; gapfilling)
GDP-mannose + 2-O-(alpha-D-Glucopyranosyl)-D-glycerate <=> GDP + H+ + 2-[2-O-(alpha-D-mannopyranosyl)-alpha-D-glucopyranosyl]-D-glycerate (rxn22341; gapfilling)
3-Phosphoglycerate + UDP-GLUCOSE <=> UDP + H+ + 2-O-(alpha-D-Glucopyranosyl)-3-phospho-D-glycerate (rxn22342; gapfilling)
ATP + UDP-N-acetylmuramoyl-L-alanyl-D-glutamate + D-Lysine => ADP + Phosphate + H+ + UDP-N-acetylmuramoyl-L-alanyl-gamma-D-glutamyl-D-lysine (rxn22343; gapfilling)
H2O + ADP-ribose 1'',2''-phosphate => H+ + ADP ribose 1''-phosphate (rxn22364; gapfilling)
ATP + Pre-tRNA-3-prime-half-molecules + Pre-tRNA-5-prime-half-molecules <=> PPi + AMP + 2-phospho-ligated-tRNA (rxn22366; gapfilling)
3-Indoleacetaldoxime <=> (Z)-3-indoleacetaldoxime (rxn22370; gapfilling)
(Z)-Phenylacetaldehyde oxime => N-Benzylformamide (rxn22371; gapfilling)
Fe+2 + Oxidized-Rusticyanins <=> Fe+3 + Reduced-Rusticyanins (rxn22373; gapfilling)
Cytochromes-C552-Ox + Reduced-Rusticyanins <=> Cytochromes-C552-Red + Oxidized-Rusticyanins (rxn22374; gapfilling)
Oxalate + Oxidized-ferredoxins => 2 CO2 + Reduced-ferredoxins (rxn22375; gapfilling)
L-xylo-3-hexulose + Donor-H2 <=> Sorbitol + Acceptor (rxn22378; gapfilling)
L-xylo-3-hexulose + Donor-H2 <=> 2 H+ + L-Sorbose + Acceptor (rxn22380; gapfilling)
Squalene 2,3-oxide => multiflorenol (rxn22389; gapfilling)
tRNAs-containing-epoxy-quenosine <=> tRNAs-with-queuosine (rxn22390; gapfilling)
H+ + 2,5-diketo-D-gluconate + NADH-P-OR-NOP <=> L-Sorbosonate + NAD-P-OR-NOP (rxn22391; gapfilling)
H+ + L-Sorbosonate + NADH-P-OR-NOP <=> L-Idonate + NAD-P-OR-NOP (rxn22393; gapfilling)
H2O + L-Ascorbate => L-Sorbosonate (rxn22394; gapfilling)
5-Dehydrogluconate <=> Glycolaldehyde + L-threo-tetruronate (rxn22395; gapfilling)
L-threo-tetruronate => Tartrate (rxn22396; gapfilling)
H2O + Nitrous oxide + NAD-P-OR-NOP <=> H+ + 2 NO + NADH-P-OR-NOP (rxn22397; gapfilling)
UDP-galactose + N-acetyl-beta-D-galactosaminyl-(1-3)-beta-D-galactosyl-(1-4)-beta-D-glucosyl-(1&harr,1)-ceramide <=> UDP + H+ + beta-D-galactosyl-(1,4)-N-acetyl-D-galactosaminyl-(1-3)-beta-D-galactosyl-1,4-D-glucosyl-(1&harr,1)-ceramide (rxn22398; gapfilling)
UDP-galactose + Glucosyl-Cermaides <=> UDP + H+ + Lactosyl-Ceramides (rxn22401; gapfilling)
Cholesterol + UDP-GLUCOSE <=> UDP + H+ + Cholesteryl-beta-D-glucoside (rxn22416; gapfilling)
2 NO + Menaquinols <=> H2O + Nitrous oxide + Menaquinones (rxn22424; gapfilling)
2 H+ + Nitrous oxide + 2 Cytochromes-C-Reduced => H2O + N2 + 2 Cytochromes-C-Oxidized (rxn22446; gapfilling)
NADP + 3-Dehydroshikimate <=> NADPH + H+ + 3,5-didehydroshikimate (rxn22448; gapfilling)
2 NADPH + O2 + Vernolic acid => H2O + 2 NADP + 9,10-12,13-Diepoxyoctadecanoate (rxn22452; gapfilling)
2 NADPH + O2 + Linolenate => H2O + 2 NADP + 9,10-epoxyoctadeca-12,15-dienoate (rxn22454; gapfilling)
2 NADPH + O2 + Linolenate => H2O + 2 NADP + 12,13-epoxyoctadeca-9,15-dienoate (rxn22456; gapfilling)
2 NADPH + O2 + Linolenate => H2O + 2 NADP + 15,16-epoxyoctadeca-9,12-dienoate (rxn22458; gapfilling)
H2O + 15,16-epoxyoctadeca-9,12-dienoate <=> 15,16-dihydroxyoctadeca-9,12-dienoate (rxn22460; conditional)
H2O + 9,10-epoxyoctadeca-12,15-dienoate <=> 9,10-dihydroxyoctadeca-12,15-dienoate (rxn22461; conditional)
H2O + 12,13-epoxyoctadeca-9,15-dienoate <=> 12,13-dihydroxyoctadeca-9,15-dienoate (rxn22462; conditional)
2 NADPH + O2 + Oleate => H2O + 2 NADP + cis-9,10-Epoxystearic acid (rxn22463; gapfilling)
7-Cyano-7-deazaguanine + Guanine15-in-tRNA-with-GUN-anticodon <=> Guanine + tRNA-PreQ0 (rxn22465; gapfilling)
H2O + L-Glutamine + tRNA-PreQ0 <=> L-Glutamate + tRNA-archaeosine (rxn22466; gapfilling)
L-Rhamnose <=> L-Rhamnofuranose (rxn22467; gapfilling)
PRPP + 7-Cyano-7-deazaguanine => PPi + 5-phospho-alpha-D-ribose-1-preQ0 (rxn22468; gapfilling)
GTP + L-Aspartate + [(1R,2R,3S,4S)-4-{5-cyano-4-oxo-3H-pyrrolo[2,3-d]pyrimidin-7-yl}-2,3-dihydroxycyclopentyl]methyl phosphate => Phosphate + GDP + H+ + 2-({5-cyano-7-[(1S,2S,3R,4R)-2,3-dihydroxy-4-[(phosphonatooxy)methyl]cyclopentyl]-3H,4H-pyrrolo[2,3-d]pyrimidin-4-yl}amino)butanedioate (rxn22470; gapfilling)
2-({5-cyano-7-[(1S,2S,3R,4R)-2,3-dihydroxy-4-[(phosphonatooxy)methyl]cyclopentyl]-3H,4H-pyrrolo[2,3-d]pyrimidin-4-yl}amino)butanedioate <=> Fumarate + toyocamycin phosphate (rxn22471; gapfilling)
H2O + toyocamycin phosphate <=> Phosphate + ahygroscopin-B (rxn22472; gapfilling)
2 NADPH + O2 + Docosanoate => H2O + 2 NADP + 22-Hydroxydocosanoate (rxn22473; gapfilling)
NADP + 22-Hydroxydocosanoate <=> NADPH + H+ + 22-Oxo-docosanoate (rxn22476; gapfilling)
H2O + NADP + 22-Oxo-docosanoate <=> NADPH + 2 H+ + Docosanedioate (rxn22477; gapfilling)
NADP + L-Rhamnofuranose <=> NADPH + H+ + L-Rhamno-1,4-lactone (rxn22478; gapfilling)
H2O + 2 NADPH + ahygroscopin-B => 2 NADP + 2 H+ + 7-deazaadenosine-7-carboxamide (rxn22479; gapfilling)
S-Adenosyl-L-methionine + 2-heptaprenyl-6-hydroxyphenol <=> S-Adenosyl-homocysteine + H+ + 2-methoxy-6-(all-trans-heptaprenyl)phenol (rxn22481; gapfilling)
S-Adenosyl-L-methionine + 2-decaprenyl-6-hydroxyphenol <=> S-Adenosyl-homocysteine + H+ + 2-methoxy-6-(all-trans-decaprenyl)phenol (rxn22482; gapfilling)
S-Adenosyl-L-methionine + 2-nonaprenyl-6-hydroxyphenol <=> S-Adenosyl-homocysteine + H+ + 2-methoxy-6-(all-trans-nonaprenyl)phenol (rxn22483; gapfilling)
ATP + CoA + ABEE <=> ADP + Phosphate + PABA -CoA (rxn22484; gapfilling)
Succinyl-CoA + Mesaconate <=> Succinate + Mesaconyl-CoA (rxn22497; gapfilling)
H2O + Rhamnogalacturonans-I <=> L-Rhamnose-rhamnogalacturonan + Rhamnogalacturonan-D-galacturonate (rxn22498; gapfilling)
H2O + Rhamnogalacturonans-I <=> Delta-GalA-rhamnogalacturonan + Rhamnogalacturonan-L-Rhamnose (rxn22499; gapfilling)
H2O + 2-O-(4-deoxy-beta-L-threo-hex-4-enopyranuronosyl)-alpha-L-rhamnopyranose <=> alpha-L-Rhamnose + 5-keto-4-deoxyuronate (rxn22501; gapfilling)
H2O + D-galacturonate-rhamnogalacturonan <=> galacturonate + L-Rhamnose-rhamnogalacturonan (rxn22502; gapfilling)
H2O + L-Rhamnose-rhamnogalacturonan <=> beta-L-Rhamnose + D-galacturonate-rhamnogalacturonan (rxn22503; gapfilling)
H2O + 4-Deoxy-beta-D-gluc-4-enuronosyl-(1,3)-N-acetyl-D-galactosamine 6-sulfate <=> N-Acetyl-D-galactosamine 6-sulfate + 5-keto-4-deoxyuronate (rxn22504; gapfilling)
H2O + 4-Deoxy-beta-D-gluc-4-enuronosyl-(1,3)-N-acetyl-D-galactosamine <=> N-Acetyl-beta-D-galactosamine + 5-keto-4-deoxyuronate (rxn22505; gapfilling)
Starch <=> Cyclodextrins (rxn22506; gapfilling)
2 NADPH + HYDROXYLATED-TETRAKETIDE-PYRONE <=> 2 NADP + POLY-HYDROXYLATED-TETRAKETIDE-PYRONE (rxn22508; gapfilling)
3 H+ + 3 Malonyl-CoA + HYDROXY-ACYL-COA <=> 4 CoA + 3 CO2 + HYDROXYLATED-TETRAKETIDE-PYRONE (rxn22509; gapfilling)
ATP + CoA + IN-CHAIN-HYDROXY-FATTY-ACID <=> PPi + AMP + HYDROXY-ACYL-COA (rxn22510; gapfilling)
ATP + CoA + OMEGA-HYDROXY-FATTY-ACID <=> PPi + AMP + HYDROXY-ACYL-COA (rxn22511; gapfilling)
2 NADPH + O2 + Fatty-Acids <=> H2O + 2 NADP + IN-CHAIN-HYDROXY-FATTY-ACID (rxn22512; gapfilling)
H2O + H+ + Maltodextrins <=> Maltose + alpha-D-Glucose (rxn22513; gapfilling)
S-Adenosyl-L-methionine + Thiocyanate => S-Adenosyl-homocysteine + methyl thiocyanate (rxn22514; gapfilling)
H2O + Starch <=> Maltose + D-Glucose + Maltodextrins (rxn22515; gapfilling)
alpha-D-Glucose => Maltose (rxn22517; gapfilling)
2 H2O + CTP => 2 Phosphate + CMP + 2 H+ (rxn22519; conditional)
H2O + ATP + Maltodextrins <=> Phosphate + AMP + 6-Phosphogluco-Maltodextrins (rxn22520; gapfilling)
H2O + ATP + 6-Phosphogluco-Maltodextrins <=> Phosphate + AMP + Poly-6-Phosphogluco-Maltodextrins (rxn22522; gapfilling)
Indoleacetate <=> Indole-3-carboxylate (rxn22529; gapfilling)
L-Ascorbate + indol-3-ylmethylisothiocyanate <=> Thiocyanate + ascorbigen (rxn22530; gapfilling)
4-O-Methyl-myo-inositol <=> D-Pinitol (rxn22531; gapfilling)
NADPH + O2 + H+ + ABEE => H2O + NADP + 4-hydroxylaminobenzoate (rxn22533; gapfilling)
O2 + 4-hydroxylaminobenzoate <=> H2O + 4-Nitrobenzoic acid (rxn22534; gapfilling)
NAD + 2 H2 + 2 Oxidized-ferredoxins => NADH + 3 H+ + 2 Reduced-ferredoxins (rxn22535; gapfilling)
O2 + Methane + Reduced-Quinones <=> H2O + Methanol + Quinones (rxn22537; gapfilling)
Ureidoglycine + 2-Oxo-carboxylates <=> Oxalurate + L-Amino-Acids (rxn22630; gapfilling)
2 H2O + 4,4'-Diapolycopenedial + 2 Acceptor <=> 2 H+ + 4,4'-diapolycopen-4,4'-dioic acid + 2 Donor-H2 (rxn22632; gapfilling)
UDP-galactose + Ceramidetrihexoside <=> UDP + H+ + Lactotetraosylceramides (rxn22636; gapfilling)
GTP + H+ + D-Glucosamine1-phosphate <=> PPi + GDP-D-glucosamine (rxn22641; gapfilling)
Acetyl-CoA + GDP-D-glucosamine => CoA + H+ + GDP-N-acetyl-D-glucosamine (rxn22642; gapfilling)
NAD + H+ + GDP-N-acetyl-D-glucosamine <=> H2O + NADH + GDP-2-acetamido-2,6-dideoxy-alpha-D-xylo-hexos-4-ulose (rxn22643; gapfilling)
L-Glutamate + GDP-2-acetamido-2,6-dideoxy-alpha-D-xylo-hexos-4-ulose <=> 2-Oxoglutarate + GDP-4-amino-4,6-dideoxy-alpha-D-N-acetylglucosamine (rxn22644; gapfilling)
Acetyl-CoA + GDP-4-amino-4,6-dideoxy-alpha-D-N-acetylglucosamine => CoA + H+ + GDP-2,4-diacetamido-2,4,6-trideoxy-alpha-D-glucopyranose (rxn22645; gapfilling)
H2O + GDP-2,4-diacetamido-2,4,6-trideoxy-alpha-D-glucopyranose => GDP + H+ + 2,4-diacetamido-2,4,6-trideoxy-D-mannopyranose (rxn22646; gapfilling)
(Z)-4-Hydroxyphenylacetaldehyde-oxime => H2O + 4-Hydroxybenzyl cyanide (rxn22651; gapfilling)
9,9'-Di-cis-zeta-carotene + 2 ETR-Quinones <=> 7,9,7',9'-Tetra-cis-lycopene + 2 ETR-Quinols (rxn22652; gapfilling)
UDP-galactose + D-Galactosyl-12-diacyl-glycerols <=> UDP + H+ + Galactosyl-galactosyl-diacyl-glycerols (rxn22687; gapfilling)
UDP-galactose + 1-(9Z-octadecenoyl)-2-hexadecanoyl-3-O-beta-D-galactosyl-sn-glycerol <=> UDP + H+ + 1-18:1-2-16:0-digalactosyldiacylglycerol (rxn22688; conditional)
UDP-galactose + 1-(9Z,12Z-octadecadienoyl)-2-(7Z,10Z-hexadecadienoyl)-3-O-beta-D-galactosyl-sn-glycerol <=> UDP + H+ + 1-(9Z,12Z-octadecadienoyl)-2-(7Z,10Z-hexadecadienoyl)-3-O-[alpha-D-galactosyl-(1->6)-O-beta-D-galactosyl]-sn-glycerol (rxn22689; conditional)
UDP-galactose + 1-(9Z,12Z,15Z-octadecatrienoyl)-2-(7Z,10Z,13Z-hexadecatrienoyl)-3-O-beta-D-galactosyl-sn-glycerol <=> UDP + H+ + 1-(9Z,12Z,15Z-octadecatrienoyl)-2-(7Z,10Z,13Z-hexadecatrienoyl)-3-O-[alpha-D-galactosyl-(1->6)-O-beta-D-galactosyl]-sn-glycerol (rxn22690; conditional)
UDP-galactose + 1-(9Z,12Z-octadecadienoyl)-2-hexadecanoyl-3-O-beta-D-galactosyl-sn-glycerol <=> UDP + H+ + 1-18:2-2-16:0-digalactosyldiacylglycerol (rxn22691; conditional)
UDP-galactose + 1-(9Z,12Z,15Z-octadecatrienoyl)-2-hexadecanoyl-3-O-beta-D-galactosyl-sn-glycerol <=> UDP + H+ + 1-18:3-2-16:0-digalactosyldiacylglycerol (rxn22692; conditional)
UDP-galactose + 1-(9Z,12Z,15Z-octadecatrienoyl)-2-(7Z-hexadecenoyl)-3-O-beta-D-galactosyl-sn-glycerol <=> UDP + H+ + 1-(9Z,12Z,15Z-octadecatrienoyl)-2-(7Z-hexadecenoyl)-3-O-[alpha-D-galactosyl-(1->6)-O-beta-D-galactosyl]-sn-glycerol (rxn22693; conditional)
UDP-galactose + 1-(9Z,12Z,15Z-octadecatrienoyl)-2-(7Z,10Z-hexadecadienoyl)-3-O-beta-D-galactosyl-sn-glycerol <=> UDP + H+ + 1-(9Z,12Z,15Z-octadecatrienoyl)-2-(7Z,10Z-hexadecadienoyl)-3-O-[alpha-D-galactosyl-(1->6)-O-beta-D-galactosyl]-sn-glycerol (rxn22694; conditional)
UDP-galactose + 1-(9Z,12Z-octadecadienoyl)-2-(7Z,10Z,13Z-hexadecatrienoyl)-3-O-beta-D-galactosyl-sn-glycerol <=> UDP + H+ + 1-(9Z,12Z-octadecadienoyl)-2-(7Z,10Z,13Z-hexadecatrienoyl)-3-O-[alpha-D-galactosyl-(1->6)-O-beta-D-galactosyl]-sn-glycerol (rxn22695; conditional)
UDP-galactose + 1-18:0-2-18:1-monogalactosyldiacylglycerol <=> UDP + H+ + 1-18:0-2-18:1-digalactosyldiacylglycerol (rxn22696; conditional)
UDP-galactose + 1-18:0-2-18:2-monogalactosyldiacylglycerol <=> UDP + H+ + 1-18:0-2-18:2-digalactosyldiacylglycerol (rxn22697; conditional)
UDP-galactose + 1,2-(9Z-octadecenoyl)-3-O-beta-D-galactosyl-sn-glycerol <=> UDP + H+ + 1,2(9Z-octadecenoyl)-3-O-[alpha-D-galactosyl-(1->6)-O-beta-D-galactosyl]-sn-glycerol (rxn22698; conditional)
UDP-galactose + 1-18:0-2-18:3-monogalactosyldiacylglycerol <=> UDP + H+ + 1-18:0-2-18:3-digalactosyldiacylglycerol (rxn22699; conditional)
UDP-galactose + 1-(9Z-octadecenoyl)-2-(9Z,12Z-octadecadienoyl)-3-O-beta-D-galactosyl-sn-glycerol <=> UDP + H+ + 1-(9Z-octadecenoyl)-2-(9Z,12Z-octadecadienoyl)-3-O-[alpha-D-galactosyl-(1->6)-O-beta-D-galactosyl]-sn-glycerol (rxn22700; conditional)
UDP-galactose + 1-(9Z-octadecenoyl)-2-(9Z,12Z,15Z-octadecatrienoyl)-3-O-beta-D-galactosyl-sn-glycerol <=> UDP + H+ + 1-(9Z-octadecenoyl)-2-(9Z,12Z,15Z-octadecatrienoyl)-3-O-[alpha-D-galactosyl-(1->6)-O-beta-D-galactosyl]-sn-glycerol (rxn22701; conditional)
UDP-galactose + 1-20:0-2-18:3-monogalactosyldiacylglycerol <=> UDP + H+ + 1-20:0-2-18:3-digalactosyldiacylglycerol (rxn22702; conditional)
UDP-galactose + 1-(11Z-eicosenoyl)-2-(9Z,12Z-octadecadienoyl)-3-O-beta-D-galactosyl-sn-glycerol <=> UDP + H+ + 1-(11Z-eicosenoyl)-2-(9Z,12Z-octadecadienoyl)-3-O-[alpha-D-galactosyl-(1->6)-O-beta-D-galactosyl]-sn-glycerol (rxn22703; conditional)
UDP-galactose + 1-(11Z-eicosenoyl)-2-(9Z,12Z,15Z-octadecatrienoyl)-3-O-beta-D-galactosyl-sn-glycerol <=> UDP + H+ + 1-(11Z-eicosenoyl)-2-(9Z,12Z,15Z-octadecatrienoyl)-3-O-[alpha-D-galactosyl-(1->6)-O-beta-D-galactosyl]-sn-glycerol (rxn22704; conditional)
UDP-galactose + 1-(11Z,14Z-eicosadienoyl)-2-(9Z,12Z-octadecadienoyl)-3-O-beta-D-galactosyl-sn-glycerol <=> UDP + H+ + 1-(11Z,14Z-eicosadienoyl)-2-(9Z,12Z-octadecadienoyl)-3-O-[alpha-D-galactosyl-(1->6)-O-beta-D-galactosyl]-sn-glycerol (rxn22705; conditional)
UDP-galactose + 1-(11Z,14Z-eicosadienoyl)-2-(9Z,12Z,15Z-octadecatrienoyl)-3-O-beta-D-galactosyl-sn-glycerol <=> UDP + H+ + 1-(11Z,14Z-eicosadienoyl)-2-(9Z,12Z,15Z-octadecatrienoyl)-3-O-[alpha-D-galactosyl-(1->6)-O-beta-D-galactosyl]-sn-glycerol (rxn22706; conditional)
UDP-galactose + 1-(11Z,14Z,17Z-eicosatrienoyl)-2-(9Z,12Z,15Z-octadecatrienoyl)-3-O-beta-D-galactosyl-sn-glycerol <=> UDP + H+ + 1-(11Z,14Z,17Z-eicosatrienoyl)-2-(9Z,12Z,15Z-octadecatrienoyl)-3-O-[alpha-D-galactosyl-(1->6)-O-beta-D-galactosyl]-sn-glycerol (rxn22707; conditional)
H2O + beta-D-glucopyranoside, 2-[[[(1-hydroxy-6-oxo-2-cyclohexen-1-yl)carbonyl]oxy]methyl]phenyl => 2-cyclohexene-1-carboxylic acid, 1-hydroxy-6-oxo-, (2-hydroxyphenyl)methyl ester + Glucose (rxn22709; gapfilling)
O2 + benzyl-6-hydroxy-2-cyclohexene-on-oyl + Donor-H2 <=> H2O + Acceptor + 2-cyclohexene-1-carboxylic acid, 1-hydroxy-6-oxo-, (2-hydroxyphenyl)methyl ester (rxn22710; gapfilling)
H+ + Saligenin + 6-hydroxy-2-cyclohexen-one-carboxylate <=> H2O + 2-cyclohexene-1-carboxylic acid, 1-hydroxy-6-oxo-, (2-hydroxyphenyl)methyl ester (rxn22711; gapfilling)
H+ + Phenylcarbinol + 6-hydroxy-2-cyclohexen-one-carboxylate <=> H2O + benzyl-6-hydroxy-2-cyclohexene-on-oyl (rxn22712; gapfilling)
Salicylaldehyde + Donor-H2 <=> Saligenin + Acceptor (rxn22713; gapfilling)
Benzyl benzoate => benzyl-6-hydroxy-2-cyclohexene-on-oyl (rxn22714; gapfilling)
Phenylcarbinol => Saligenin (rxn22715; gapfilling)
NADPH + O2 + H+ + Benzoate => NADP + 6-hydroxy-2-cyclohexen-one-carboxylate (rxn22716; gapfilling)
NADPH + 2 O2 + 2 H+ + Benzaldehyde => H2O + NADP + 6-hydroxy-2-cyclohexen-one-carboxylate (rxn22717; gapfilling)
2 D-Galactosyl-12-diacyl-glycerols <=> 1,2-Diacyl-sn-glycerol + CPD-10363 (rxn22718; gapfilling)
4,4'-diapolycopen-4,4'-dioic acid <=> 4,4'-diapolycopen-4,4'-dioic acid glycosyl diester (rxn22720; gapfilling)
Benzaldehyde => Salicylaldehyde (rxn22721; gapfilling)
Pyruvate + Aminopentol <=> L-Alanine + (3S,5R,10S,12R,14R,15S,16S)-3,5,10,14,15-pentahydroxy-12,16-dimethylicosan-2-one (rxn22728; gapfilling)
Delta-GalA-rhamnogalacturonan <=> 2-O-(4-deoxy-beta-L-threo-hex-4-enopyranuronosyl)-alpha-L-rhamnopyranose + D-galacturonate-rhamnogalacturonan (rxn22730; gapfilling)
H2O + beta-D-4-Deoxy-delta4-GlcA-(1->4)-beta-D-Glc-(1->4)-alpha-L-Rha-(1->3)-beta-D-Glc <=> 5-keto-4-deoxyuronate + beta-D-Glc-(1->4)-alpha-L-Rha-(1->3)-beta-D-Glc (rxn22732; gapfilling)
Formate + Oxidized-hydrogenase-3 <=> CO2 + 6 H+ + Reduced-hydrogenase-3 (rxn22734; gapfilling)
7 H+ + Reduced-hydrogenase-3 <=> H2 + Oxidized-hydrogenase-3 (rxn22735; gapfilling)
NADPH + H+ + Propenal => NADP + Propanal (rxn22745; gapfilling)
H2O + CELLULOSE <=> Cellotetraose (rxn22748; gapfilling)
NADPH + H+ + (Z)-but-2-enal => NADP + Butanal (rxn22750; gapfilling)
NADPH + H+ + (Z)-but-2-enal <=> NADP + (Z)-2-buten-1-ol (rxn22762; gapfilling)
ATP + 2-trans,6-trans-Farnesol => ADP + H+ + trans,trans-Farnesyl phosphate (rxn22765; gapfilling)
FADH2 + 2,5-Dichlorohydroquinone <=> FAD + 2 H+ + 2,5-DCHQ (rxn22770; gapfilling)
FAD + 5-Chloro-1,2,4-trihydroxybenzene => H+ + FADH2 + 5-chlorohydroxyquinone (rxn22771; gapfilling)
S-Adenosyl-L-methionine + Phosphatase-2A-leucine <=> S-Adenosyl-homocysteine + Phosphatase-2A-leucine-methyl-ester (rxn22773; gapfilling)
H2O + Phosphatase-2A-leucine-methyl-ester <=> H+ + Methanol + Phosphatase-2A-leucine (rxn22776; gapfilling)
Phosphoenolpyruvate + D-Man-beta-(1->4)-GlcA-beta-(1->2)-D-Man-alpha-(1->3)-D-Glc-beta-(1->4)-D-Glc-alpha-1-diphospho-ditrans,octacis-undecaprenol => Phosphate + 4,6-CH3(COO-)C-D-Man-beta-(1->4)-GlcA-beta-(1->2)-D-Man-alpha-(1->3)-D-Glc-beta-(1->4)-D-Glc-alpha-1-diphospho-ditrans,octacis-undecaprenol (rxn22778; gapfilling)
Squalene 2,3-oxide => tirucalla-7,24-diene-3beta-ol (rxn22780; gapfilling)
S-Adenosyl-L-methionine + 1,2-Diacyl-sn-glycerol <=> H+ + 5-Methylthioadenosine + Diacylglycerolhomoserines (rxn22792; gapfilling)
3 S-Adenosyl-L-methionine + Diacylglycerolhomoserines <=> 3 S-Adenosyl-homocysteine + 3 H+ + Diacylglycerol-NNN-trimethylhomoserines (rxn22794; gapfilling)
O2 + 2-Oxoglutarate + Feruloyl-CoA => CO2 + Succinate + 6'-hydroxyferuloyl-CoA (rxn22795; gapfilling)
O2 + 2 Ubiquinols <=> 2 H2O + 2 Ubiquinones (rxn22798; gapfilling)
O2 + 2-Oxoglutarate + Methylated-DNA-Bases <=> CO2 + Succinate + Formaldehyde + H+ + Nucleobases-in-DNA (rxn22814; gapfilling)
H2O + 7,8-dihydroneopterin 2',3'-cyclic phosphate => H+ + Dihydroneopterin phosphate (rxn22815; gapfilling)
H2O + 7,8-dihydroneopterin 2',3'-cyclic phosphate => H+ + 7,8-dihydro-D-neopterin 2'-phosphate (rxn22816; gapfilling)
H2O + 7,8-dihydro-D-neopterin 2'-phosphate <=> Phosphate + Dihydroneopterin (rxn22817; gapfilling)
ATP + CoA + Malonate => PPi + AMP + Malonyl-CoA (rxn22818; conditional)
ATP + H+ + Malonate + ACP => PPi + AMP + Malonyl-acyl-carrierprotein- (rxn22819; conditional)
2 Malonyl-acyl-carrierprotein- => 2 CO2 + Acetoacetyl-ACP + ACP (rxn22820; conditional)
Acetyl-CoA + n-Butanol => CoA + Butyl acetate (rxn22822; gapfilling)
Acetyl-CoA + Ethanol => CoA + Ethyl acetate (rxn22823; gapfilling)
e- + 2 2,2'-azino-bis-(3-ethylbenzothiazoline-6-sulfonate) radical cation <=> 2 H+ + 2 2,2'-azino-bis-(3-ethylbenzothiazoline-6-sulfonate) (rxn22824; gapfilling)
Tyrosol + UDP-GLUCOSE <=> UDP + H+ + Salidroside (rxn22830; gapfilling)
S-Adenosyl-L-methionine + tRNA-Containing-N2-Methylguanine-10 <=> S-Adenosyl-homocysteine + H+ + tRNA-Containing-N2-dimethylguanine-10 (rxn22831; gapfilling)
S-Adenosyl-L-methionine + tRNA-Containing-N2-Methylguanine-26 <=> S-Adenosyl-homocysteine + H+ + tRNA-Containing-N2-dimethylguanine-26 (rxn22834; gapfilling)
S-Adenosyl-L-methionine + tRNA-Containing-N2-Methylgua-26-Gua27 <=> S-Adenosyl-homocysteine + H+ + tRNA-Containing-N2-Dimethylgua-26-Gua27 (rxn22837; gapfilling)
S-Adenosyl-L-methionine + tRNA-Containing-N2-Dimethylgua-26-Gua27 <=> S-Adenosyl-homocysteine + H+ + tRNA-Containing-N2-Dimetgua-26-MeGua27 (rxn22838; gapfilling)
S-Adenosyl-L-methionine + tRNA-Containing-N2-Dimetgua-26-MeGua27 <=> S-Adenosyl-homocysteine + H+ + tRNA-Containing-N2-DiMeGua-26-DiMeGua27 (rxn22839; gapfilling)
2 1,2-Diacyl-sn-glycerol <=> CPD-409 + Triacylglycerols (rxn22841; gapfilling)
1-18:3-2-18:2-phosphatidylcholine <=> 2 H+ + 1,2-(9Z,12Z,15Z-octadecatrienoyl)-sn-glycero-3-phosphocholine (rxn22844; gapfilling)
1-(9Z,12Z-octadecadienoyl)-2-(9Z,12Z,15Z-octadecatrienoyl)-sn-glycero-3-phosphocholine <=> 2 H+ + 1,2-(9Z,12Z,15Z-octadecatrienoyl)-sn-glycero-3-phosphocholine (rxn22845; gapfilling)
1-18:2-2-18:1-phosphatidylcholine <=> 2 H+ + 1,2-(9Z,12Z-octadecadienoyl)-sn-glycero-3-phosphocholine (rxn22848; gapfilling)
1,2-(9Z,12Z-octadecadienoyl)-sn-glycero-3-phosphocholine <=> 2 H+ + 1-18:3-2-18:2-phosphatidylcholine (rxn22849; gapfilling)
1-(9Z-octadecenoyl)-2-(9Z,12Z-octadecadienoyl)-sn-glycero-3-phosphocholine <=> 2 H+ + 1,2-(9Z,12Z-octadecadienoyl)-sn-glycero-3-phosphocholine (rxn22850; gapfilling)
1,2-(9Z,12Z-octadecadienoyl)-sn-glycero-3-phosphocholine <=> 2 H+ + 1-(9Z,12Z-octadecadienoyl)-2-(9Z,12Z,15Z-octadecatrienoyl)-sn-glycero-3-phosphocholine (rxn22851; gapfilling)
1-18:2-2-18:1-phosphatidylcholine <=> 2 H+ + 1-18:3-2-18:1-phosphatidylcholine (rxn22852; gapfilling)
1-18:3-2-18:1-phosphatidylcholine <=> 2 H+ + 1-18:3-2-18:2-phosphatidylcholine (rxn22853; gapfilling)
1-(9Z-octadecenoyl)-2-(9Z,12Z-octadecadienoyl)-sn-glycero-3-phosphocholine <=> 2 H+ + 1-(9Z-octadecenoyl)-2-(9Z,12Z,15Z-octadecatrienoyl)-sn-glycero-3-phosphocholine (rxn22854; gapfilling)
1-(9Z-octadecenoyl)-2-(9Z,12Z,15Z-octadecatrienoyl)-sn-glycero-3-phosphocholine <=> 2 H+ + 1-(9Z,12Z-octadecadienoyl)-2-(9Z,12Z,15Z-octadecatrienoyl)-sn-glycero-3-phosphocholine (rxn22855; gapfilling)
1-16:0-2-18:2-phosphatidylcholine <=> 2 H+ + 1-16:0-2-18:3-phosphatidylcholine (rxn22857; gapfilling)
D-Glucose => Amylotriose (rxn22859; gapfilling)
2 O2 + Lycopene => 2 pseudoionone + 4,9-dimethyldodeca-2,4,6,8,10-pentaene-1,12-dial (rxn22863; gapfilling)
2 O2 + Lycopene => Sulcatone + pseudoionone + (2E,4E,6E,8E,10E,12E,14E)-4,8,13-trimethylhexadeca-2,4,6,8,10,12,14-heptaenedial (rxn22865; gapfilling)
dTDP-4-oxo-2,6-dideoxy-alpha-D-glucose + NAD-P-OR-NOP <=> H+ + dTDP 1-ester with (6R)-5,6-dihydro-4-hydroxy-6-methyl-5-oxo-2H-pyran + NADH-P-OR-NOP (rxn22871; gapfilling)
S-Adenosyl-L-methionine + TDP-N-monodesmethyl-D-forosamine => S-Adenosyl-homocysteine + H+ + dTDP-D-forosamine (rxn22873; gapfilling)
H2O + Ferulaldehyde + NAD-P-OR-NOP <=> 2 H+ + Ferulate + NADH-P-OR-NOP (rxn22875; gapfilling)
15-cis-Phytoene + 2 Acceptor <=> zeta-Carotene + 2 Donor-H2 (rxn22876; gapfilling)
zeta-Carotene + 2 Acceptor <=> Lycopene + 2 Donor-H2 (rxn22877; gapfilling)
Neurosporene + Acceptor <=> Lycopene + Donor-H2 (rxn22878; gapfilling)
15-cis-Phytoene + 5 Acceptor <=> 3,4-Dehydrolycopene + 5 Donor-H2 (rxn22879; gapfilling)
15-cis-Phytoene + 4 Acceptor <=> Lycopene + 4 Donor-H2 (rxn22880; gapfilling)
H2O + neo-lambda-carrahexaose => neo-lambda-carratetraose + neo-lambda-carrabiose (rxn22896; gapfilling)
Ornithine + (R)-3-Hydroxyacyl-[acyl-carrier protein] <=> ACP + LYSO-ORNITHINE-LIPIDS (rxn22899; gapfilling)
Acyl-[acyl-carrier protein] + LYSO-ORNITHINE-LIPIDS <=> ACP + ORNITHINE-LIPIDS (rxn22900; gapfilling)
H2O + 1,2-Diacyl-sn-glycerol <=> Fatty-Acids + Monoacylglycerols (rxn22902; gapfilling)
H2O + neocarratetraose 4-O-sulfate => 3,6-anhydro-alpha-D-galactopyranosyl-(1->3)-4-O-sulfo-D-galactose + neocarrabiose (rxn22903; gapfilling)
H2O + neocarratetraose 4-O-disulfate => Sulfate + H+ + neocarratetraose 4-O-sulfate (rxn22904; gapfilling)
H2O + CPD-409 <=> Glycerol + Fatty-Acids (rxn22905; gapfilling)
H2O + 2-Acylglycero-Phosphocholines <=> Lecithin + Fatty-Acids (rxn22906; gapfilling)
H2O + 3,6-anhydro-alpha-D-galactopyranosyl-(1->3)-4-O-sulfo-D-galactose => Sulfate + H+ + neocarrabiose (rxn22907; gapfilling)
NADPH + O2 + H+ + Justicidin B => H2O + NADP + Diphyllin (rxn22908; gapfilling)
H2O + Alkylamines + 2 Cytochromes-C550-Ox <=> NH3 + 2 H+ + Aldehydes + 2 Cytochromes-C550-Red (rxn22909; gapfilling)
Reduced riboflavin + NAD-P-OR-NOP <=> H+ + Riboflavin + NADH-P-OR-NOP (rxn22910; gapfilling)
NAD + Secondary-Alcohols <=> NADH + H+ + LONG-CHAIN-KETONE (rxn22912; gapfilling)
NADP + Reduced coenzyme F420 <=> NADPH + H+ + coenzyme F420-2 (rxn22913; gapfilling)
NAD + 7(8)-dihydrojusticidin B => NADH + H+ + Justicidin B (rxn22916; gapfilling)
H2O + H+ + Charged-ASN-tRNAs <=> L-Asparagine + ASN-tRNAs (rxn22923; gapfilling)
H+ + Carboxyadenylated-MPT-synthases + Persulfurated-L-cysteine-desulfurases <=> AMP + L-Cysteine-Desulfurases + Thiocarboxylated-MPT-synthases (rxn22934; gapfilling)
O2 + H+ + 1-Methylxanthine + NADH-P-OR-NOP <=> H2O + Formaldehyde + XAN + NAD-P-OR-NOP (rxn22941; gapfilling)
2 H+ + Acetaldehyde + Cytochromes-C-Reduced => Ethanol + Cytochromes-C-Oxidized (rxn22945; gapfilling)
ATP + GTP + H+ + p-his-tRNAS <=> PPi + AMP + pppGp-his-tRNAs (rxn22954; gapfilling)
GTP + App-his-tRNAs <=> AMP + H+ + pppGp-his-tRNAs (rxn22956; gapfilling)
TPP + Pyruvate-dehydrogenase-acetylDHlipoyl => 2-Hydroxyethyl-ThPP + Pyruvate-dehydrogenase-lipoate (rxn22957; gapfilling)
O2 + H+ + Theophylline + NADH-P-OR-NOP <=> H2O + Formaldehyde + 1-Methylxanthine + NAD-P-OR-NOP (rxn22958; gapfilling)
H2O + NAD + Phosphonoacetaldehyde <=> NADH + 2 H+ + Fosfonet (rxn22959; gapfilling)
Agmatine + S-Adenosylmethioninamine <=> H+ + 5-Methylthioadenosine + N1-aminopropylagmatine (rxn22960; gapfilling)
H2O + N1-aminopropylagmatine => Urea + Spermidine (rxn22961; gapfilling)
trans-2-cis-5-dienoyl-CoA <=> trans-3-cis-5-dienoyl-CoA (rxn22965; gapfilling)
trans-3-cis-5-dienoyl-CoA <=> TETRADEHYDROACYL-COA (rxn22966; gapfilling)
NADPH + TETRADEHYDROACYL-COA <=> NADP + Trans-3-enoyl-CoAs (rxn22968; gapfilling)
H+ + Phosphonoacetaldehyde + Aminated-Amine-Donors <=> Ciliatine + Deaminated-Amine-Donors (rxn22969; gapfilling)
Glycine + gamma-Glu-Cys-gamma-Glu-Cys-beta-Ala => GSH + gamma-L-Glutamyl-L-cysteinyl-beta-alanine (rxn22971; gapfilling)
H2O + S-Substituted-Glutathione <=> Glycine + S-Substituted-Glutamyl-Cysteine (rxn22976; gapfilling)
H2O + S-Substituted-Glutamyl-Cysteine <=> L-Glutamate + S-Substituted-L-Cysteines (rxn22977; gapfilling)
Malonyl-CoA + S-Substituted-L-Cysteines <=> CoA + H+ + N-Malonyl-L-Cysteine-S-Conjugate (rxn22978; gapfilling)
3 O2 + 3 2-Oxoglutarate + L-Arginine + 3 H+ => 3 H2O + 7 CO2 + Succinate + 1-Pyrroline-5-carboxylate + 2 Ethylene + Guanidine (rxn22979; gapfilling)
L-hydroxyarginine => H2O + H+ + 1-Pyrroline-5-carboxylate + Guanidine (rxn22980; gapfilling)
O2 + 2-Oxoglutarate + L-Arginine => CO2 + Succinate + L-hydroxyarginine (rxn22981; gapfilling)
4-methylthio 2-oxobutyrate + Hydrogen oxide => 2 CO2 + MTTL + Ethylene (rxn22982; gapfilling)
H2O2 + H+ + Fe+2 => H2O + Fe+3 + Hydrogen oxide (rxn22983; gapfilling)
2 O2- + 2 Fe+3 => 2 O2 + 2 Fe+2 (rxn22984; gapfilling)
H2O + Chitobiose <=> Acetate + 2-acetamido-4-O-(2-amino-2-deoxy-beta-D-glucopyranosyl)-2-deoxy-D-glucose (rxn22985; gapfilling)
H2O + 2-acetamido-4-O-(2-amino-2-deoxy-beta-D-glucopyranosyl)-2-deoxy-D-glucose <=> N-Acetyl-D-glucosamine + GLUM (rxn22987; gapfilling)
ADP + GLUM => AMP + H+ + D-Glucosamine phosphate (rxn22988; gapfilling)
Retinol + Cellular-Retinol-Binding-Proteins <=> CRPB-all-trans-Retinol (rxn22990; gapfilling)
Retinol + Retinol-Binding-Proteins <=> RPB-Retinol (rxn22991; gapfilling)
H2O + All-trans-Retinyl-Esters <=> 11-cis-Retinol + Fatty-Acids (rxn22992; gapfilling)
NAD + 11C-Retinol-RALBPs <=> NADH + H+ + 11C-Retinal-RALBPs (rxn22993; gapfilling)
11-cis-Retinol + Retinaldehyde-binding-proteins <=> 11C-Retinol-RALBPs (rxn22998; gapfilling)
11C-Retinal-RALBPs <=> 11-cis-Retinal + Retinaldehyde-binding-proteins (rxn22999; gapfilling)
Acetyl-CoA + Propionyl-CoA <=> CoA + beta-ketovaleryl-CoA (rxn23003; gapfilling)
Lecithin + CRPB-11-Cis-Retinol <=> 11-Cis-Retinyl-Esters + 2-Acylglycero-Phosphocholines + Cellular-Retinol-Binding-Proteins (rxn23004; gapfilling)
H2O + 11-Cis-Retinyl-Esters <=> 11-cis-Retinol + Fatty-Acids (rxn23005; gapfilling)
CoA + hexanal + NAD-P-OR-NOP <=> H+ + Hexanoyl-CoA + NADH-P-OR-NOP (rxn23006; gapfilling)
ATP + CoA + 3-Methylthiopropionate => PPi + AMP + 3-S-methylthiopropionyl-CoA (rxn23009; gapfilling)

These steps belong to the pathway Other reactions. (part 23 of 37)